AIM1 (Peroxisomal fatty acid beta-oxidation multifunctional protein AIM1, Q9ZPI6), Arabidopsis thaliana
============================================================

Lipid metabolism enzyme curated in SwissLipids (SLP:000000866). Curated reactions: 10.

1. (2E)-butenoyl-CoA + H2O => (3S)-hydroxybutanoyl-CoA (RHEA:26560)
2. (3S)-hydroxybutanoyl-CoA + NAD+ => acetoacetyl-CoA + H+ + NADH (RHEA:30800)
3. (2E)-octenoyl-CoA + H2O => (3S)-hydroxyoctanoyl-CoA (RHEA:31201)
4. (2E)-dodecenoyl-CoA + H2O => (3S)-3-hydroxydodecanoyl-CoA (RHEA:31077)
5. (2E)-tetradecenoyl-CoA + H2O => (3S)-hydroxytetradecanoyl-CoA (RHEA:31173)
6. NAD+ + (3S)-hydroxyhexanoyl-CoA => 3-oxohexanoyl-CoA + NADH + H+ (RHEA:31144)
7. NAD+ + (3S)-hydroxyoctanoyl-CoA => 3-oxooctanoyl-CoA + NADH + H+ (RHEA:31196)
8. (3S)-hydroxydodecanoyl-CoA + NAD+ => NADH + 3-oxododecanoyl-CoA + H+ (RHEA:31180)
9. NAD+ + (3S)-hydroxytetradecanoyl-CoA => NADH + 3-oxotetradecanoyl-CoA + H+ (RHEA:31168)
10. (2E)-hexenoyl-CoA + H2O => (3S)-hydroxyhexanoyl-CoA (RHEA:30549)